Adenosylcobalamin biosynthesis in Cronobacter sakazakii (strain ATCC BAA-894) (Enterobacter sakazakii)

Class: Cofactor biosynthesis

Sub-pathway: precorrin-2 from uroporphyrinogen III
Step 1 of 1: Siroheme synthase 1, gene cysG1 (ESA_00538), UniProt A7MJ67, EC 2.1.1.107, 1.3.1.76, 4.99.1.4
  uroporphyrinogen III + 2 S-adenosyl-L-methionine = precorrin-2 + 2 S-adenosyl-L-homocysteine + H(+) [RHEA:32459]
  precorrin-2 + NAD(+) = sirohydrochlorin + NADH + 2 H(+) [RHEA:15613]
  siroheme + 2 H(+) = sirohydrochlorin + Fe(2+) [RHEA:24360]
  Evidence for the pathway: by sequence model
Step 1 of 1: Siroheme synthase 2, gene cysG2 (ESA_04366), UniProt A7MKK9, EC 2.1.1.107, 1.3.1.76, 4.99.1.4
  uroporphyrinogen III + 2 S-adenosyl-L-methionine = precorrin-2 + 2 S-adenosyl-L-homocysteine + H(+) [RHEA:32459]
  precorrin-2 + NAD(+) = sirohydrochlorin + NADH + 2 H(+) [RHEA:15613]
  siroheme + 2 H(+) = sirohydrochlorin + Fe(2+) [RHEA:24360]
  Evidence for the pathway: by sequence model

Sub-pathway: sirohydrochlorin from precorrin-2
Step 1 of 1: Siroheme synthase 1, gene cysG1 (ESA_00538), UniProt A7MJ67, EC 2.1.1.107, 1.3.1.76, 4.99.1.4
  uroporphyrinogen III + 2 S-adenosyl-L-methionine = precorrin-2 + 2 S-adenosyl-L-homocysteine + H(+) [RHEA:32459]
  precorrin-2 + NAD(+) = sirohydrochlorin + NADH + 2 H(+) [RHEA:15613]
  siroheme + 2 H(+) = sirohydrochlorin + Fe(2+) [RHEA:24360]
  Function: Multifunctional enzyme that catalyzes the SAM-dependent methylations of uroporphyrinogen III at position C-2 and C-7 to form precorrin-2 via precorrin-1. Then it catalyzes the NAD-dependent ring dehydrogenation of precorrin-2 to yield sirohydrochlorin. Finally, it catalyzes the ferrochelation of sirohydrochlorin to yield siroheme.
  Evidence for the pathway: by sequence model
Step 1 of 1: Siroheme synthase 2, gene cysG2 (ESA_04366), UniProt A7MKK9, EC 2.1.1.107, 1.3.1.76, 4.99.1.4
  uroporphyrinogen III + 2 S-adenosyl-L-methionine = precorrin-2 + 2 S-adenosyl-L-homocysteine + H(+) [RHEA:32459]
  precorrin-2 + NAD(+) = sirohydrochlorin + NADH + 2 H(+) [RHEA:15613]
  siroheme + 2 H(+) = sirohydrochlorin + Fe(2+) [RHEA:24360]
  Evidence for the pathway: by sequence model
